A pathway in Homo sapiens.

Steps of the pathway (the order is not curated; it follows the arrows of the diagram):
1. Acetylsalicylic acid inhibits hsa-miR-126 (MIR126)
2. Acetylsalicylic acid inhibits hsa-miR-4670-5p
3. Acetylsalicylic acid inhibits H19 RNA
4. Acetylsalicylic acid inhibits hsa-miR-26b (MIR26B)
5. Acetylsalicylic acid inhibits hsa-miR-155 (MIR155)
6. Acetylsalicylic acid inhibits hsa-miR-21-5p
7. Acetylsalicylic acid inhibits hsa-miR-32 (MIR32)
8. Acetylsalicylic acid inhibits hsa-miR-1 (MIR1-1)
9. Acetylsalicylic acid inhibits hsa-miR-98 (MIR98)
10. Acetylsalicylic acid inhibits hsa-miR-15b (MIR15B)
11. hsa-miR-126 (MIR126) inhibits PTGS1
12. hsa-miR-126 (MIR126) inhibits PTGS2
13. hsa-miR-4670-5p inhibits MVD
14. hsa-miR-4670-5p inhibits Cell growth and proliferation
15. H19 RNA inhibits Esteradiol and ERB
16. H19 RNA inhibits PDK1
17. H19 RNA inhibits [Glycolysis]
18. hsa-miR-26b (MIR26B) inhibits ABCC4
19. hsa-miR-155 (MIR155) inhibits NFKB1
20. hsa-miR-155 (MIR155) inhibits NOS3
21. hsa-miR-21-5p inhibits NFKB1
22. hsa-miR-21-5p inhibits PPARA
23. hsa-miR-21-5p inhibits PPARA (PMID 28760335)
24. hsa-miR-21-5p inhibits Metastasis
25. hsa-miR-21-5p inhibits VEGFA
26. hsa-miR-32 (MIR32) inhibits ABCC4
27. hsa-miR-32 (MIR32) inhibits PPARA
28. hsa-miR-1 (MIR1-1) inhibits Cardiac hypertrophy and fibrosis
29. hsa-miR-98 (MIR98) inhibits WNT1
30. hsa-miR-98 (MIR98) inhibits Cancer cell stability
31. hsa-miR-98 (MIR98) inhibits Cancer cell concentration
32. hsa-miR-15b (MIR15B) leads to [Apoptosis]
33. hsa-miR-15b (MIR15B) inhibits Proliferation
34. hsa-miR-15b (MIR15B) inhibits VEGFA

Gene products (20): PPARA, MIR32, ABCC4, VEGFA, MVD, PDK1, PTGS2, WNT1, PTGS1, NFKB1, NOS3, MIR26B, MIR155, MIR126, hsa-miR-4670-5p, hsa-miR-21-5p, MIR1-1, MIR15B, MIR98, H19

Small molecules: Acetylsalicylic acid (ChEBI 15365)

This is the pathway: Aspirin and miRNAs
Organism: Homo sapiens. WikiPathways WP4707.
Classified as: acetylsalicylic acid drug pathway; microRNA pathway

The effects of aspirin on various miRNAs and the downstream impacts on various processes.

Linked pathways: Apoptosis; Glycolysis
Diagram labels: Label
References:
- Chuppa S et al. (2018) MicroRNA-21 regulates peroxisome proliferator-activated receptor alpha, a molecular mechanism of cardiac pathology in Cardiorenal Syndrome Type 4. Kidney Int. PMID 28760335